Tamoxifen
Ictalurus punctatus, Comparative Toxicogenomics Database, MeSH D013629

Interactions in context:
- Tamoxifen inhibits the reaction [Estradiol binds to ESR1 protein] (PMID 9439733)
